C1x-C1y:*-C1x:C1y+N1x-C1y+N1y; C1y-C1y:*-*:C1x+C1x+C1x-C1x+C1x+C1y; C1y-C1y:*-*:C1x+C1x+C8y-C1x+C1x+C1y; C8x-C1x:*-*:C8x+C8x-C1x+C1x; C8x-C1x:*-*:C8x+C8y-C1x+C1x; C8x-C1x:*-*:C8x+C8y-C1x+C1y; C8y-C1x:O5x-*:C8x+N4y-C1x+N1y; C8y-C1y:*-*:C1y+C8x+N4y-C1y+C1x+N1y; N1x-N1y:*-C1x:C1x+C1x-C1x+C1y; N4y-N1y:*-*:C1x+C8y+C8y-C1x+C1x+C1y
KEGG reaction class RC02257 (atom-type changes at the reaction centre, the different atoms and the matched atoms)

[Substrate-product pairs]
Cytisine / (-)-Sparteine

[Reactions]
(-)-Sparteine <=> Cytisine (R08420)
